Detecting Critical Functional Ingredients Group and Mechanism of Xuebijing Injection in Treating Sepsis
Detecting Critical Functional Ingredients Group and Mechanism of Xuebijing Injection in Treating Sepsis. Qi- Wu, et al. Front Pharmacol. 2021;12:769190. PMC8687625, F9

The comprehensive pathway of the targets of the CFIG. Pink represents the CFIG targets or proteins enriched in three pathways, green represents the CFIG targets or proteins enriched in two pathways, blue represents the CFIG targets or proteins enriched in one pathway, and the signaling pathways are marked by red frames.

Text mining of the figure suggests these Homo sapiens genes: TLR4, TNF, MID1, BCR, CD14, RAC1, SYK, TAL1, BAD, PSS, FRK, ATM, MIP, ADA, VCAM1
Text mining of the figure suggests these Mus musculus genes: ba, Tlr4, Tnf, Mid1, Bcr, Cd14, Rac1, Syk, Tal1, Ve, Bad, Frk, Atm, Mip, Ada, mc
